Regulator: ASH1L (ASH1 like histone lysine methyltransferase)
Species: Homo sapiens
Database: CollecTRI2
Regulator class: DNA-binding transcription factor
Content: signed links from curated resources and from text mining of abstracts (ExTRI2); counts in brackets are statements of an increase or a decrease

Activated targets (12):
- ACTA1 (actin alpha 1, skeletal muscle): ExTRI2; PMID 22488473
- CCAT1 (colon cancer associated transcript 1): ExTRI2; PMID 32398261
- CDKN1B (cyclin dependent kinase inhibitor 1B): ExTRI2; PMID 25866973
- CDON (cell adhesion associated, oncogene regulated): ExTRI2 (2 up, 0 down); PMID 30487570
- EPHA7 (EPH receptor A7): ExTRI2 (2 up, 0 down); PMID 35081333, 35390284
- HOXA10 (homeobox A10): ExTRI2; PMID 26333994, 17923682
- HOXA9 (homeobox A9): ExTRI2; PMID 29724719
- NTRK2 (neurotrophic receptor tyrosine kinase 2): ExTRI2, SIGNOR (3 up, 0 down); PMID 35210569
- SMAD3 (SMAD family member 3): ExTRI2; PMID 28598443
- TGFB1 (transforming growth factor beta 1): ExTRI2, TRRUST, CytReg (3 up, 0 down); PMID 22488473
- TIMP1 (TIMP metallopeptidase inhibitor 1): ExTRI2, TRRUST; PMID 22488473
- TNFAIP3 (TNF alpha induced protein 3): ExTRI2 (2 up, 0 down); PMID 24012418

Repressed targets (8):
- CHEK2 (checkpoint kinase 2): ExTRI2; PMID 36094439
- IL6 (interleukin 6): ExTRI2 (0 up, 4 down); PMID 24012418
- MMP1 (matrix metallopeptidase 1): ExTRI2; PMID 28041684
- MMP13 (matrix metallopeptidase 13): ExTRI2; PMID 28041684
- MMP2 (matrix metallopeptidase 2): ExTRI2; PMID 28041684
- NRXN1 (neurexin 1): SIGNOR (0 up, 3 down); PMID 27229316
- TNF (tumor necrosis factor): ExTRI2; PMID 24012418
- TP63 (tumor protein p63): ExTRI2; PMID 36094439

Targets with no sign in the literature, given a positive sign by the database's default rules (4):
- HOXA11 (homeobox A11): ExTRI2; PMID 26333994
- HOXD10 (homeobox D10): ExTRI2; PMID 26333994
- HLA-C (major histocompatibility complex, class I, C): ExTRI2; PMID 30635648
- STAT3 (signal transducer and activator of transcription 3): ExTRI2; PMID 30635648
